MNXR195767: reaction in the MetaNetX namespace

Reaction: 4-carboxy-2-hydroxy-cis,cis-muconate 6-semialdehyde (MNXM1368704) = 4-carboxy-2-hydroxymuconate semialdehyde hemiacetal (MNXM2943)
Mass and charge balanced.

The same reaction in each source database:
- KEGG R04489: 2-Hydroxy-2-hydropyrone-4,6-dicarboxylate <=> 4-Carboxy-2-hydroxymuconate semialdehyde
- MetaCyc R107-RXN: 4-carboxy-2-hydroxymuconate-6-semialdehyde => 2-hydroxy-4-carboxymuconate semialdehyde hemiacetal
